WSC4 (SGD:S000001020)
Organism: Saccharomyces cerevisiae S288C
Type: Gene Ontology causal activity model

Annotated activities:
- WSC4 acts in protein targeting to ER [mutant phenotype: PMID 10196219]
- WSC4 acts in response to heat [genetic interaction: PMID 11589572]
- WSC4 acts in protein targeting to membrane [mutant phenotype: PMID 10196219]
- WSC4 has transmembrane protein transporter activity [mutant phenotype: PMID 10196219]
Other statements:
- WSC4 (located in endoplasmic reticulum membrane) [direct assay: PMID 10196219]